Relations of Homo sapiens dTDP(3-) in Recon X, through Pathway Commons
These relations were computed from reaction records, so a cited paper may support only one of the underlying steps.

dTDP(3-) is produced from dADP(3-) [PMID 3026468]; dATP(4-) [PMID 1851158, 8024690, 9488696, 10799505, 11277919, 12972261 and 2 more]; dTMP [PMID 8024690, 15652174, 16752921, 17095758, 17403938]; dTTP(4-) [PMID 1320895, 1851158, 3026468, 6097526, 6297538, 7050910 and 12 more]; pyruvate [PMID 8967971, 10585400].
dTDP(3-) is used to produce ATP(4-) [PMID 18469, 17403938]; dADP(3-) [PMID 3026468]; dATP(4-) [PMID 1851158, 8024690, 9488696, 10799505, 11277919, 12972261 and 2 more]; dTMP [PMID 8024690, 15652174, 16752921, 17095758, 17403938]; dTTP(4-) [PMID 1320895, 1851158, 3026468, 6097526, 6297538, 7050910 and 9 more]; pyruvate [PMID 8967971, 10585400].
dTDP(3-) reacts with ADP [PMID 17403938]; dADP(3-) [PMID 8024690]; dATP(4-) [PMID 3026468]; hydrogenphosphate [PMID 1320895, 6097526, 6297538]; phosphoenolpyruvate [PMID 8967971, 10585400].